A KEGG ortholog group

Diseases:
* Mitochondrial complex II deficiency (H02005)

Functional classification:
* KEGG Orthology (KO) > Brite Hierarchies > Protein families: genetic information processing > Mitochondrial biogenesis
* Mitochondrial biogenesis > Mitochondrial quality control factors > Mitochondrial respiratory chain complex assembly factors > Complex-II assembly factors

Name of this ortholog: succinate dehydrogenase assembly factor 1
KEGG ortholog K18167
Symbol: SDHAF1

Genes in model organisms:
* Homo sapiens (human): SDHAF1
* Mus musculus (house mouse): Sdhaf1
* Saccharomyces cerevisiae (budding yeast): SDH6
* Arabidopsis thaliana (thale cress): AT2G39725
* Rattus norvegicus (rat): Sdhaf1
* Danio rerio (zebrafish): sdhaf1
* Schizosaccharomyces pombe (fission yeast): sdh6
* Oryza sativa japonica (Japanese rice): 4345159

References:
* Ghezzi D et al. SDHAF1, encoding a LYR complex-II specific assembly factor, is mutated in SDH-defective infantile leukoencephalopathy. Nat Genet 41:654-6 (2009) doi:10.1038/ng.378
